SPEN: pathway-derived functional interactions
Reactome functional interaction network. Organism: Homo sapiens.

SPEN inhibits (-) and is acted on by [activation, inhibition, shared input] EP300, MAML1, MAML2, NOTCH1.
SPEN is acted on by [activation, same complex] RBPJ.
SPEN is acted on by [expression control] E2F1, NRF1.
SPEN is functionally linked, without direction, to [same complex] CTBP1, KDM1A, RBBP8.